Disease: neuroblastoma
Organism: Homo sapiens
Source: PhosphoSitePlus disease-associated sites

Proteins with increased modification (49):
- TNS2 (tensin 2): Y483-p increased (increased in NB10 cells (MYCN amplified neuroblastoma line) compared to NPC cells (normal neural crest line)); PMID 24349301
- IGF1R (insulin like growth factor 1 receptor): Y1161-p increased (increased in NB10 cells (MYCN amplified neuroblastoma line) compared to NPC cells (normal neural crest line)); Y1165-p increased (increased in NB10 cells (MYCN amplified neuroblastoma line) compared to NPC cells (normal neural crest line)); PMID 24349301
- PCDH1 (protocadherin 1): Y897-p increased (increased in NB10 cells (MYCN amplified neuroblastoma line) compared to NPC cells (normal neural crest line)); PMID 24349301
- MAPK12 (mitogen-activated protein kinase 12): Y185-p increased (increased in NB10 cells (MYCN amplified neuroblastoma line) compared to NPC cells (normal neural crest line)); PMID 24349301
- TXNRD1 (thioredoxin reductase 1): Y281-p increased (increased in NB10 cells (MYCN amplified neuroblastoma line) compared to NPC cells (normal neural crest line)); PMID 24349301
- LYN (LYN proto-oncogene, Src family tyrosine kinase): Y397-p increased (increased in NB10 cells (MYCN amplified neuroblastoma line) compared to NPC cells (normal neural crest line)); PMID 24349301
- EIF3C (eukaryotic translation initiation factor 3 subunit C): Y881-p increased (increased in NB10 cells (MYCN amplified neuroblastoma line) compared to NPC cells (normal neural crest line)); PMID 24349301
- HNRNPM (heterogeneous nuclear ribonucleoprotein M): Y64-p increased (increased in NB10 cells (MYCN amplified neuroblastoma line) compared to NPC cells (normal neural crest line)); PMID 24349301
- JUP (junction plakoglobin): Y480-p increased (increased in NB10 cells (MYCN amplified neuroblastoma line) compared to NPC cells (normal neural crest line)); PMID 24349301
- RPL35A (ribosomal protein L35a): Y34-p increased (increased in NB10 cells (MYCN amplified neuroblastoma line) compared to NPC cells (normal neural crest line)); PMID 24349301
- DDR2 (discoidin domain receptor tyrosine kinase 2): Y740-p increased (increased in NB10 cells (MYCN amplified neuroblastoma line) compared to NPC cells (normal neural crest line)); Y736-p increased (increased in NB10 cells (MYCN amplified neuroblastoma line) compared to NPC cells (normal neural crest line)); PMID 24349301
- GSK3B (glycogen synthase kinase 3 beta): Y216-p increased (increased in NB10 cells (MYCN amplified neuroblastoma line) compared to NPC cells (normal neural crest line)); PMID 24349301
- CDK1 (cyclin dependent kinase 1): Y15-p increased (increased in NB10 cells (MYCN amplified neuroblastoma line) compared to NPC cells (normal neural crest line)); T14-p increased (increased in NB10 cells (MYCN amplified neuroblastoma line) compared to NPC cells (normal neural crest line)); PMID 24349301
- SCARF2 (scavenger receptor class F member 2): Y628-p increased (increased in NB10 cells (MYCN amplified neuroblastoma line) compared to NPC cells (normal neural crest line)); PMID 24349301
- MAP4K5 (mitogen-activated protein kinase kinase kinase kinase 5): Y31-p increased (increased in NB10 cells (MYCN amplified neuroblastoma line) compared to NPC cells (normal neural crest line)); PMID 24349301
- CCDC88A (coiled-coil and HOOK domain protein 88A): Y1799-p increased (increased in NB10 cells (MYCN amplified neuroblastoma line) compared to NPC cells (normal neural crest line)); PMID 24349301
- ANKRD26 (ankyrin repeat domain 26): Y296-p increased (increased in NB10 cells (MYCN amplified neuroblastoma line) compared to NPC cells (normal neural crest line)); PMID 24349301
- H2BC11 (H2B clustered histone 11): Y43-p increased (increased in NB10 cells (MYCN amplified neuroblastoma line) compared to NPC cells (normal neural crest line)); PMID 24349301
- ESYT1 (extended synaptotagmin 1): Y822-p increased (increased in NB10 cells (MYCN amplified neuroblastoma line) compared to NPC cells (normal neural crest line)); PMID 24349301
- ANTXR1 (ANTXR cell adhesion molecule 1): Y425-p increased (increased in NB10 cells (MYCN amplified neuroblastoma line) compared to NPC cells (normal neural crest line)); PMID 24349301
- MPZL1 (myelin protein zero like 1): Y263-p increased (increased in NB10 cells (MYCN amplified neuroblastoma line) compared to NPC cells (normal neural crest line)); PMID 24349301
- RBMX (RNA binding motif protein X-linked): Y255-p increased (increased in NB10 cells (MYCN amplified neuroblastoma line) compared to NPC cells (normal neural crest line)); PMID 24349301
- CDK5 (cyclin dependent kinase 5): Y15-p increased (increased in NB10 cells (MYCN amplified neuroblastoma line) compared to NPC cells (normal neural crest line)); PMID 24349301
- SH2D3C (SH2 domain containing 3C): Y316-p increased (increased in NB10 cells (MYCN amplified neuroblastoma line) compared to NPC cells (normal neural crest line)); PMID 24349301
- ADAM9 (ADAM metallopeptidase domain 9): Y736-p increased (increased in NB10 cells (MYCN amplified neuroblastoma line) compared to NPC cells (normal neural crest line)); PMID 24349301
- APP (amyloid beta precursor protein): Y757-p increased (increased in NB10 cells (MYCN amplified neuroblastoma line) compared to NPC cells (normal neural crest line)); PMID 24349301
- CDK2 (cyclin dependent kinase 2): Y15-p increased (increased in NB10 cells (MYCN amplified neuroblastoma line) compared to NPC cells (normal neural crest line)); PMID 24349301
- CNNM3 (cyclin and CBS domain divalent metal cation transport mediator 3): Y301-p increased (increased in NB10 cells (MYCN amplified neuroblastoma line) compared to NPC cells (normal neural crest line)); PMID 24349301
- PRKCD (protein kinase C delta): Y313-p increased (increased in NB10 cells (MYCN amplified neuroblastoma line) compared to NPC cells (normal neural crest line)); PMID 24349301
- PPP1CB (protein phosphatase 1 catalytic subunit beta): Y306-p increased (increased in NB10 cells (MYCN amplified neuroblastoma line) compared to NPC cells (normal neural crest line)); PMID 24349301
- TLN2 (talin 2): Y72-p increased (increased in NB10 cells (MYCN amplified neuroblastoma line) compared to NPC cells (normal neural crest line)); PMID 24349301
- SRCIN1 (SRC kinase signaling inhibitor 1): Y268-p increased (increased in NB10 cells (MYCN amplified neuroblastoma line) compared to NPC cells (normal neural crest line)); PMID 24349301
- UNK (unk zinc finger): Y232-p increased (increased in NB10 cells (MYCN amplified neuroblastoma line) compared to NPC cells (normal neural crest line)); PMID 24349301
- PLD3 (phospholipase D family member 3): Y7-p increased (increased in NB10 cells (MYCN amplified neuroblastoma line) compared to NPC cells (normal neural crest line)); PMID 24349301
- INSR (insulin receptor): Y1185-p increased (increased in NB10 cells (MYCN amplified neuroblastoma line) compared to NPC cells (normal neural crest line)); Y1189-p increased (increased in NB10 cells (MYCN amplified neuroblastoma line) compared to NPC cells (normal neural crest line)); PMID 24349301
- JAK2 (Janus kinase 2): Y570-p increased (increased in NB10 cells (MYCN amplified neuroblastoma line) compared to NPC cells (normal neural crest line)); PMID 24349301
- F2R (coagulation factor II thrombin receptor): Y420-p increased (increased in NB10 cells (MYCN amplified neuroblastoma line) compared to NPC cells (normal neural crest line)); PMID 24349301
- SHC3 (SHC adaptor protein 3): Y406-p increased (increased in NB10 cells (MYCN amplified neuroblastoma line) compared to NPC cells (normal neural crest line)); PMID 24349301
- ROCK2 (Rho associated coiled-coil containing protein kinase 2): T396-p increased; PMID 28739902
- CTNND1 (catenin delta 1): Y96-p increased (increased in NB10 cells (MYCN amplified neuroblastoma line) compared to NPC cells (normal neural crest line)); PMID 24349301
- TMIGD2 (transmembrane and immunoglobulin domain containing 2): Y222-p increased (increased in NB10 cells (MYCN amplified neuroblastoma line) compared to NPC cells (normal neural crest line)); Y188-p increased (increased in NB10 cells (MYCN amplified neuroblastoma line) compared to NPC cells (normal neural crest line)); PMID 24349301
- VIM (vimentin): Y61-p increased (increased in NB10 cells (MYCN amplified neuroblastoma line) compared to NPC cells (normal neural crest line)); PMID 24349301
- SDC2 (syndecan 2): Y191-p increased (increased in NB10 cells (MYCN amplified neuroblastoma line) compared to NPC cells (normal neural crest line)); PMID 24349301
- FGFR2 (fibroblast growth factor receptor 2): Y656-p increased (increased in NB10 cells (MYCN amplified neuroblastoma line) compared to NPC cells (normal neural crest line)); PMID 24349301
- CD46 (CD46 molecule): Y357-p increased (increased in NB10 cells (MYCN amplified neuroblastoma line) compared to NPC cells (normal neural crest line)); Y387-p increased (increased in NB10 cells (MYCN amplified neuroblastoma line) compared to NPC cells (normal neural crest line)); PMID 24349301
- MYH10 (myosin heavy chain 10): Y1415-p increased (increased in NB10 cells (MYCN amplified neuroblastoma line) compared to NPC cells (normal neural crest line)); PMID 24349301
- EPHA2 (EPH receptor A2): Y772-p increased (increased in NB10 cells (MYCN amplified neuroblastoma line) compared to NPC cells (normal neural crest line)); PMID 24349301
- RAB8A (RAB8A, member RAS oncogene family): Y5-p increased (increased in NB10 cells (MYCN amplified neuroblastoma line) compared to NPC cells (normal neural crest line)); PMID 24349301
- AKT1 (AKT serine/threonine kinase 1): T308-p increased; S473-p increased; PMID 17234785
